Schematic presentation of presynaptic DA regulation
Clinical Course, Neurobiology and Therapeutic Approaches to Treatment Resistant Schizophrenia. Toward an Integrated View. Cheryl Cheuk-Yan Leung, et al. Front Psychiatry. 2019;10:601. PMC6735262, F2

Schematic presentation of presynaptic DA regulation. Conversion of l-tyrosine (4-hydroxyphenylalanin) to l-3, 4 dihydroxyphenylalanine [l-DOPA] constitutes the first step in a complex pathway of DA synthesis. l-tyrosine is derived mainly from dietary sources, although a small quantity originates from l-phenylalanine converted to l-tyrosine by phenylalanine hydroxylase (PHA). l-tyrosine is converted to l-DOPA by tyrosine hydroxylase (TH). Aromatic L-amino acid decarboxylase (AAADC) then acts on l-DOPA to convert it to DA. The DA uptake transporter (DAT) plays an additional role in increasing cytoplasmic DA levels via the reuptake of extracellular DA and thus maintains extracellular DA homeostasis. From the cytoplasm, the majority of DA is stored in specialized synaptic vesicles by the vesicular monoamine transporter (VMAT) and is ready for release upon arrival of the action potential.
